Phospholipid Biosynthesis in Saccharomyces cerevisiae S288C
Subsystem of iND750, a genome-scale metabolic model of Saccharomyces cerevisiae S288C. It holds 35 reactions and 28 genes.

1. Choline kinase, EC 2.7.1.32
   ATP + Choline -> ADP + Choline phosphate + H+  (cytosol)
   Genes: CKI1

2. Choline phosphate cytididyltransferase, EC 2.7.7.15
   Choline phosphate + CTP + H+ -> CDPcholine + Diphosphate  (cytosol)
   Genes: PCT1

3. Diacylglycerol cholinephosphotransferase  yeast specific
   0.01 1 2 Diacylglycerol yeast specific + CDPcholine -> CMP + H+ + 0.01 Phosphatidylcholine yeast specific  (cytosol)
   Genes: CPT1 or EPT1

4. CDP Diacylglycerol synthetase  yeast specific  mitochondrial
   CTP + H+ + 0.01 Phosphatidate yeast specific <-> 0.01 CDPdiacylglycerol yeast specific + Diphosphate  (mitochondria)
   Genes: CDS1

5. CDP diacylglycerol  serine O phosphatidyltransferae  yeast specific  mitochondrial
   0.01 CDPdiacylglycerol yeast specific + Glycerol 3-phosphate <-> CMP + H+ + 0.01 Phosphatidylglycerophosphate yeast specific  (mitochondria)
   Genes: PGS1

6. Phosphatidylglycerol phosphate phosphatase A  yeast specific  mitochondrial
   H2O + 0.01 Phosphatidylglycerophosphate yeast specific -> 0.01 Phosphatidylglycerol yeast specific + Phosphate  (mitochondria)

7. Cardiolipin synthase  yeast specific  mitochondrial
   0.01 CDPdiacylglycerol yeast specific + 0.01 Phosphatidylglycerol yeast specific -> 0.01 Cardiolipin yeast specific + CMP + H+  (mitochondria)
   Genes: CRD1

8. Phosphatidylserine synthase  yeast specific  mitochondrial
   0.01 CDPdiacylglycerol yeast specific + L-Serine <-> CMP + H+ + 0.01 Phosphatidylserine yeast specific  (mitochondria)
   Genes: CHO1

9. Phosphatidylserine decarboxylase  yeast specific  mitochondrial
   H+ + 0.01 Phosphatidylserine yeast specific -> CO2 + 0.01 Phosphatidylethanolamine yeast specific  (mitochondria)
   Genes: PSD1

10. Ethanolamine kinase, EC 2.7.1.82
   ATP + Ethanolamine -> ADP + Ethanolamine phosphate + H+  (cytosol)
   Genes: EKI1

11. Phosphoethanolamine cytidyltransferase, EC 2.7.7.14
   CTP + Ethanolamine phosphate + H+ -> CDPethanolamine + Diphosphate  (cytosol)
   Genes: ECT1

12. Ethanolaminephosphotransferase  yeast specific
   0.01 1 2 Diacylglycerol yeast specific + CDPethanolamine <-> CMP + H+ + 0.01 Phosphatidylethanolamine yeast specific  (cytosol)
   Genes: EPT1

13. Phosphatidylethanolamine N methyltransferase  yeast specific
   S-Adenosyl-L-methionine + 0.01 Phosphatidylethanolamine yeast specific -> S-Adenosyl-L-homocysteine + H+ + 0.01 Phosphatidyl N methylethanolamine yeast specific  (cytosol)
   Genes: CHO2

14. Methylene fatty acyl phospholipid synthase  yeast specific
   S-Adenosyl-L-methionine + 0.01 Phosphatidyl N methylethanolamine yeast specific -> S-Adenosyl-L-homocysteine + H+ + 0.01 Phosphatidyl N dimethylethanolamine  (cytosol)
   Genes: OPI3

15. Phosphatidyl N methylethanolamine N methyltransferase  yeast specific
   S-Adenosyl-L-methionine + 0.01 Phosphatidyl N dimethylethanolamine -> S-Adenosyl-L-homocysteine + H+ + 0.01 Phosphatidylcholine yeast specific  (cytosol)
   Genes: OPI3

16. Glycerol 3 phosphate acyltransferase  glycerol 3 phosphate   yeast specific
   0.02 Decanoyl-CoA (n-C10:0CoA) + 0.06 Dodecanoyl-CoA (n-C12:0CoA) + Glycerol 3-phosphate + 0.17 Hexadecenoyl-CoA (n-C16:1CoA) + 0.09 Octadecynoyl CoA n C182CoA + 0.24 Octadecenoyl-CoA (n-C18:1CoA) + 0.27 Palmitoyl-CoA (n-C16:0CoA) + 0.05 Stearoyl-CoA (n-C18:0CoA) + 0.1 Tetradecanoyl-CoA (n-C14:0CoA) -> 0.01 1 Acyl sn glycerol 3 phosphate + CoA  (cytosol)

17. 1 Acyl glycerol 3 phosphate acyltransferase  yeast specific
   0.01 1 Acyl sn glycerol 3 phosphate + 0.02 Decanoyl-CoA (n-C10:0CoA) + 0.06 Dodecanoyl-CoA (n-C12:0CoA) + 0.17 Hexadecenoyl-CoA (n-C16:1CoA) + 0.09 Octadecynoyl CoA n C182CoA + 0.24 Octadecenoyl-CoA (n-C18:1CoA) + 0.27 Palmitoyl-CoA (n-C16:0CoA) + 0.05 Stearoyl-CoA (n-C18:0CoA) + 0.1 Tetradecanoyl-CoA (n-C14:0CoA) -> CoA + 0.01 Phosphatidate yeast specific  (cytosol)
   Genes: SLC1

18. Phosphatidate kinase  yeast specific
   ATP + 0.01 Phosphatidate yeast specific -> ADP + 0.01 Diacylglycerol pyrophosphate yeast specific  (cytosol)

19. Lipid phosphate phosphatase  yeast specific
   0.01 Diacylglycerol pyrophosphate yeast specific + H2O -> H+ + 0.01 Phosphatidate yeast specific + Phosphate  (cytosol)
   Genes: DPP1 or LPP1

20. Diacylglycerol pyrophosphate phosphatase  yeast specific
   H2O + 0.01 Phosphatidate yeast specific -> 0.01 1 2 Diacylglycerol yeast specific + Phosphate  (cytosol)
   Genes: LPP1 or DPP1

21. CDP Diacylglycerol synthetase  yeast specific
   CTP + H+ + 0.01 Phosphatidate yeast specific <-> 0.01 CDPdiacylglycerol yeast specific + Diphosphate  (cytosol)
   Genes: CDS1

22. Phosphatidylinositol synthase  yeast specific
   0.01 CDPdiacylglycerol yeast specific + Myo-Inositol -> CMP + H+ + 0.01 Phosphatidyl 1D myo inositol yeast specific  (cytosol)
   Genes: PIS1

23. 1 phosphatidylinositol 3 kinase  yeast specific
   ATP + 0.01 Phosphatidyl 1D myo inositol yeast specific -> ADP + H+ + 0.01 Phosphatidyl 1D myo 3 inositol yeast specific  (cytosol)
   Genes: VPS34 or TOR1 or TOR2

24. Phosphatidylinositol 3 phosphate 4 kinase  yeast specific
   ATP + 0.01 Phosphatidyl 1D myo 3 inositol yeast specific -> ADP + H+ + 0.01 Phosphatidyl 1D myo inositol 3 4 bisphosphate yeast specific  (cytosol)

25. Phosphatidylinositol 4 kinase  yeast specific
   ATP + 0.01 Phosphatidyl 1D myo inositol yeast specific -> ADP + H+ + 0.01 Phosphatidyl 1D myo 4 inositol yeast specific  (cytosol)
   Genes: PIK1 or STT4

26. Phosphatidylinositol 4 phosphate 5 kinase  yeast specfic
   ATP + 0.01 Phosphatidyl 1D myo 4 inositol yeast specific -> ADP + H+ + 0.01 1 Phosphatidyl D myo inositol 4 5 bisphosphate yeast specific  (cytosol)
   Genes: MSS4 or FAB1

27. 1 phosphatidylinositol 4 5 bisphosphate phosphodiesterase  yeast specific
   H2O + 0.01 1 Phosphatidyl D myo inositol 4 5 bisphosphate yeast specific -> 0.01 1 2 Diacylglycerol yeast specific + H+ + 1D myo Inositol 1 4 5 trisphosphate  (cytosol)
   Genes: PLC1

28. Phosphatidylserine synthase  yeast specific
   0.01 CDPdiacylglycerol yeast specific + L-Serine <-> CMP + H+ + 0.01 Phosphatidylserine yeast specific  (cytosol)
   Genes: CHO1

29. Glycerol 3 phosphate acyltransferase  glycerone phosphate   yeast specific
   0.02 Decanoyl-CoA (n-C10:0CoA) + 0.06 Dodecanoyl-CoA (n-C12:0CoA) + Dihydroxyacetone phosphate + 0.17 Hexadecenoyl-CoA (n-C16:1CoA) + 0.09 Octadecynoyl CoA n C182CoA + 0.24 Octadecenoyl-CoA (n-C18:1CoA) + 0.27 Palmitoyl-CoA (n-C16:0CoA) + 0.05 Stearoyl-CoA (n-C18:0CoA) + 0.1 Tetradecanoyl-CoA (n-C14:0CoA) -> 0.01 1 Acyl glycerone 3 phosphate yeast specific + CoA  (cytosol)

30. Acyldihydroxyacetonephosphate reductase  yeast specific
   0.01 1 Acyl glycerone 3 phosphate yeast specific + H+ + NADPH -> 0.01 1 Acyl sn glycerol 3 phosphate + NADP+  (cytosol)

31. Myo Inositol 1 phosphate synthase, EC 5.5.1.4
   D-Glucose 6-phosphate -> 1D-myo-Inositol 1-phosphate  (cytosol)
   Genes: INO1

32. Myo-inositol 1-phosphatase, EC 3.1.3.25
   H2O + 1D-myo-Inositol 1-phosphate -> Myo-Inositol + Phosphate  (cytosol)
   Genes: INM1

33. Phosphatidylinositol 4 kinase  nuclear  yeast specifc
   ATP + 0.01 Phosphatidyl 1D myo inositol yeast specific -> ADP + H+ + 0.01 Phosphatidyl 1D myo 4 inositol yeast specific  (nucleus)
   Genes: PIK1

34. Phosphatidylserine decarboxylase  yeast specific  Golgi
   H+ + 0.01 Phosphatidylserine yeast specific -> CO2 + 0.01 Phosphatidylethanolamine yeast specific  (golgi apparatus)
   Genes: PSD2

35. Phosphatidylserine decarboxylase  yeast specific  vacuolar
   H+ + 0.01 Phosphatidylserine yeast specific -> CO2 + 0.01 Phosphatidylethanolamine yeast specific  (vacuole)
   Genes: PSD2